Relations of Homo sapiens aryl dialkyl phosphate in HumanCyc, through Pathway Commons
Pathway Commons derived these pairs by rule from the database's reactions. Any PMIDs belong to those reactions, and may not test the pair.

aryl dialkyl phosphate is used to produce dialkyl phosphate(1-); phenols.